# CPK

Organism: Phaseolus vulgaris OX=3885
Source: iPTMnet
Note: the organism is that of the substrates

Substrates (phosphorylation sites) (1):
- P23958: S7 (UniProt); PMID 16653198
